Type: chemical
Organism: Homo sapiens

Targets:
- [this chemical] down-regulates SLC5A2 by chemical inhibition. Other

Regulator: canagliflozin
Identifier: CHEBI:73274